Surface-Active Agents
Rattus norvegicus, Comparative Toxicogenomics Database, MeSH D013501

Surface-Active Agents results in increased activity of protein:
- Trpv1 (PMID 19540328)

Interactions in context:
- [Surface-Active Agents co-treated with Glyphosate] results in increased expression of BAX protein (PMID 23099315)
- [Surface-Active Agents co-treated with Glyphosate] results in decreased expression of BCL2 protein (PMID 23099315)
- [Surface-Active Agents co-treated with Glyphosate] results in increased activity of CASP3 protein (PMID 23099315)
- [Surface-Active Agents co-treated with Glyphosate] results in increased activity of CASP7 protein (PMID 23099315)
- [Surface-Active Agents co-treated with Glyphosate] results in increased activity of CASP9 protein (PMID 23099315)
- [Surface-Active Agents co-treated with Glyphosate] affects the localization of CYCS protein (PMID 23099315)
- capsazepine inhibits the reaction [Surface-Active Agents results in increased activity of TRPV1 protein] (PMID 19540328)

Effects on cell and tissue processes:
- [Surface-Active Agents co-treated with Glyphosate] results in increased negative regulation of mitochondrial membrane permeability involved in apoptotic process, in Heart, Myocytes, Cardiac, Cell Line, Mitochondria (PMID 23099315)
- [Surface-Active Agents co-treated with Glyphosate] results in increased positive regulation of apoptotic process, in Heart, Myocytes, Cardiac, Cell Line, Mitochondria (PMID 23099315)
